Left side:
- esculetin: CHEBI:490095; formula C9H6O4, charge 0; SMILES O=c1ccc2cc(O)c(O)cc2o1
- S-adenosyl-L-methionine [S-adenosyl-L-methionine zwitterion]: CHEBI:59789; formula C15H23N6O5S, charge 1; SMILES C[S+](CC[C@H]([NH3+])C(=O)[O-])C[C@H]1O[C@@H](n2cnc3c(N)ncnc32)[C@H](O)[C@@H]1O
Right side:
- scopoletin: CHEBI:17488; formula C10H8O4, charge 0; SMILES COc1cc2ccc(=O)oc2cc1O
- S-adenosyl-L-homocysteine [S-adenosyl-L-homocysteine zwitterion]: CHEBI:57856; formula C14H20N6O5S, charge 0; SMILES Nc1ncnc2c1ncn2[C@@H]1O[C@H](CSCC[C@H]([NH3+])C(=O)[O-])[C@@H](O)[C@H]1O
- H(+) [hydron]: CHEBI:15378; formula H, charge 1; SMILES [H+]
Reaction SMILES (left to right): O=C1C=CC2=C(/C=C(O)\C(O)=C/2)O1.C[S+](CC[C@H]([NH3+])C(=O)[O-])C[C@H]1O[C@@H](N2C=NC3=C2N=CN=C3N)[C@H](O)[C@@H]1O>>COC1=C(O)/C=C2/OC(=O)C=C/C2=C\1.NC1=NC=NC2=C1N=CN2[C@@H]1O[C@H](CSCC[C@H]([NH3+])C(=O)[O-])[C@@H](O)[C@H]1O.[H+]
Status: approved, chemically balanced.

Enzymes curated in Swiss-Prot (1 proteins, 1 organisms):
- Kitagawia praeruptora (Peucedanum praeruptorum): COMT-S, Esculetin O-methyltransferase (A0A4P8DY91; physiological direction left-to-right; experimental; PMID:30934718)

Literature: PMID:30934718, PMID:16717435

These participants make up RHEA:68948: esculetin + S-adenosyl-L-methionine = scopoletin + S-adenosyl-L-homocysteine + H(+)
Cross-references: MetaCyc RXN-13473
